# Enciprazine hydrochloride (USAN)
KEGG drug D03992

[Properties]
- Formula: C23H32N2O6. 2HCl
- Exact mass: 504.1794
- Mol weight: 505.43

[Efficacy]
- Minor tranquilizer

[Cross-references]
- CAS: 68576-88-5
- PubChem: 47205973
- LigandBox: D03992
- NIKKAJI: J365.004I
